Simazine (cpd08048) in ModelSEED biochemistry

formula C7H12ClN5, charge 0, mass 201.0; SMILES CCNc1nc(Cl)nc(NCC)n1; InChIKey ODCWYMIRDDJXKW-UHFFFAOYSA-N

KEGG C11172; MetaCyc CPD-9355

Consumed in:
- O2 + 2 H+ + Simazine => H2O + Acetaldehyde + Deisopropylatrazine (rxn25241)
- O2 + Simazine + Donor-H2 <=> H2O + Acetaldehyde + Deisopropylatrazine + Acceptor (rxn43911)